Variant: SPR deficiency
KEGG variant 6697v1, Homo sapiens
Type: Loss of function
Gene: SPR  sepiapterin reductase

## Variations
- mutations; OmimVar: 182125

## Networks
- Dopamine and serotonin metabolism (nt06028)

## Diseases
- Sepiapterin reductase deficiency (H02597)

## References
- Arrabal L et al. Genotype-phenotype correlations in sepiapterin reductase deficiency. A splicing defect accounts for a new phenotypic variant. Neurogenetics 12:183-91 (2011) PMID:21431957
- Bonafe L et al. Mutations in the sepiapterin reductase gene cause a novel tetrahydrobiopterin-dependent monoamine-neurotransmitter deficiency without hyperphenylalaninemia. Am J Hum Genet 69:269-77 (2001) PMID:11443547
